A theoretical model of type I collagen proteolysis by matrix metalloproteinase (MMP) 2 and membrane type 1 MMP in the presence of tissue inhibitor of metalloproteinase 2 (CellML model, repository ModelEngineering/ExplorerSB)

Publication: PMID 15252025

This version of the model has been checked in COR and PCEnv and it runs to replicate the published results. The model is valid CellML and has consistent units. Thank you to Lucie Gatterpaille, Eric Fanchon and Philippe Tracqui for all the time and effort they invested in the final stages of curating this model. Also note they have provided supporting text and model simulation graphs which can be found as two additional files in the model workspace.
The formation of new biological vessels requires the coordinated assembly of a proliferating syncytium of endothelial cells (EC) at different developmental stages. Angiogenesis may also be an essential mechanism of blood vessel remodelling which occurs during a diverse range of physiological processes; including tissue regeneration following injury and new vessel formation during muscle exercise. It can also occur under pathological conditions such as atherosclerosis and the vascularisation of cancerous tumours.
Matrix metalloproteinases (MMPs) are a family of enzymes responsible for the proteolytic processing of extracellular matrix (ECM) structural proteins. During angiogenesis MMPs are expressed by a single endothelial cell at the tip of the new vessel. These enzymes manifest a proteolytic activity that allows the cells of the new vessle to penetrate the ECM. In the mathematical model presented here, Karagiannis and Popel investigate the proteolytic potential of such a tip endothelial cell. The model authors suggest this model provides a foundation for future quantitative studies of angiogenesis in ECMs of different compositions. The model is described in more detail in the figure below:
The complete original paper reference is cited below:
A theoretical model of type I collagen proteolysis by matrix metalloproteinase (MMP) 2 and membrane type 1 MMP in the presence of tissue inhibitor of metalloproteinase 2, Emmanouil D. Karagiannis and Aleksander S. Popel, 2004, The Journal of Biological Chemistry, 279, 39105-39114. PubMed ID: 15252025

Component main
  values: MT1 = 1e-07 molar, MT1cat = 0 molar, MT1T2 = 0 molar, MT1T2M2P = 0 molar, M2P = 5e-08 molar, M2 = 0 molar, M2T2 = 0 molar, M2T2star = 0 molar, M2C1 = 0 molar, C1 = 1e-06 molar, C1dmt1 = 0 molar, C1dm2 = 0 molar, T2 = 5e-08 molar
  v1 = kshed_eff * MT1 * MT1
  v2 = kon_MT1T2 * MT1 * T2 - ki_MT1T2 * kon_MT1T2 * MT1T2
  v3 = kon_MT1T2M2P * MT1T2 * M2P - koff_MT1T2M2P * MT1T2M2P
  v4 = kact_eff_m2 * MT1 * MT1T2M2P
  v5 = kon_M2T2 * M2 * T2 - kon_M2T2 * ki_M2T2 * M2T2
  v6 = kiso_M2T2 * M2T2 - k_iso_M2T2 * M2T2star
  v7 = kon_M2C1 * M2 * C1 - koff_M2C1 * M2C1
  v8 = kcat_M2C1 * M2C1
  v9 = kcat_MT1C1 / km_MT1C1 * MT1 * C1
  d(MT1)/dtime = -v1 - v2
  d(MT1cat)/dtime = v1
  d(MT1T2)/dtime = v2 - v3
  d(MT1T2M2P)/dtime = v3 - v4
  d(M2P)/dtime = -v3
  d(M2)/dtime = v4 - v5 - v7
  d(M2T2)/dtime = v5 - v6
  d(M2T2star)/dtime = v6
  d(M2C1)/dtime = v7 - v8
  d(C1)/dtime = -v7 - v9
  d(C1dmt1)/dtime = v9
  d(C1dm2)/dtime = v8
  d(T2)/dtime = -v2 - v5
Component model_parameters
  values: kshed_eff = 2800 second order rate constant, kon_MT1T2 = 3.54e+06 second order rate constant, ki_MT1T2 = 4.9e-09 molar, kon_MT1T2M2P = 140000 second order rate constant, koff_MT1T2M2P = 0.0047 first order rate constant, kact_eff_m2 = 2800 second order rate constant, kon_M2T2 = 5.9e+06 second order rate constant, ki_M2T2 = 1.07e-06 molar, kiso_M2T2 = 33 first order rate constant, k_iso_M2T2 = 2e-08 first order rate constant, kon_M2C1 = 2600 second order rate constant, koff_M2C1 = 0.0021 first order rate constant, kcat_M2C1 = 0.0045 first order rate constant, kcat_MT1C1 = 0.00197 first order rate constant, km_MT1C1 = 2.9e-06 molar